oxalate degradation III (MetaCyc pathway; reactions matched in BKMS-react)

- glyoxylate dehydrogenase (acylating) (EC 1.2.1.17): glyoxylate + CoA + NADP+ = oxalyl-CoA + NADPH + H+
   note: natural substrates
   ids: KEGG R00468; MetaCyc GLYOXYLATE-DEHYDROGENASE-ACYLATING-RXN; BRENDA BR36773
- oxalate CoA-transferase (EC 2.8.3.2): succinyl-CoA + oxalate = succinate + oxalyl-CoA
   note: natural substrates
   ids: KEGG R01559; MetaCyc OXALATE-COA-TRANSFERASE-RXN; BRENDA BR48128
- oxalyl-CoA decarboxylase (EC 4.1.1.8) [Escherichia coli K-12 oxc]: oxalyl-CoA = formyl-CoA + CO2
   note: natural substrates
   ids: KEGG R01908; MetaCyc OXALYL-COA-DECARBOXYLASE-RXN; SABIO-RK 1962; BRENDA BR339
- formyl-CoA hydrolase (EC 3.1.2.10): formyl-CoA + H2O = CoA + formate
   note: natural substrates
   ids: KEGG R00521; MetaCyc FORMYL-COA-HYDROLASE-RXN; BRENDA BR10670
- formate dehydrogenase (EC 1.17.1.9) [Saccharomyces cerevisiae S288C FDH1; Escherichia coli K-12 fdoG; Arabidopsis thaliana FDH1]: formate + NAD+ = CO2 + NADH + H+
   note: natural substrates
   ids: KEGG R00519; MetaCyc 1.2.1.2-RXN; SABIO-RK 939; BRENDA BR29391
Gene names in square brackets are Swiss-Prot proteins with that EC number.